Ddx1 (MGI:MGI:2144727)
Organism: Mus musculus
Type: Gene Ontology causal activity model

Annotated activities:
- Ddx1 has double-stranded RNA binding [PMID 21703541]
- Ddx1 acts causally upstream of or within response to virus [PMID 21703541]
- Ddx1 acts causally upstream of or within response to exogenous dsRNA [PMID 21703541]
- Ddx1 has protein binding; input Ddx21 [PMID 21703541]
Other statements:
- Ddx1 (located in cytoplasmic stress granule) [PMID 21933836]
- Ddx1 (part of ribonucleoprotein complex) [PMID 18809582]